A logical model


Species
- RTK/Grb2/Sos/Ras/B-Raf/KSR1/MEK_complex: symbol csa11; levels 0-1
- RTK/Grb2/Sos/Ras/B-Raf/KSR1/MEK/ERK_complex: symbol csa12; levels 0-1
- GPCR/GRK/ARRB1/C-RAF/MEK/ERK_complex: symbol csa44; levels 0-1
- RTK/Grb2/SOS/RAS/C-RAF_complex: symbol csa68; levels 0-1
- RTK/Grb2/Sos/Ras/p14/MP1/MEK_complex: symbol csa16; levels 0-1
- RTK/Grb2/Sos/Ras/p14/MP1/C-Raf/MEK_complex: symbol csa18; levels 0-1
- p14/MP1/MEK_complex: symbol csa15; levels 0-1
- RTK/Grb2/Sos/Ras/p14/MP1/C-Raf/MEK/ERK_complex: symbol csa19; levels 0-1
- p14/MP1_complex: symbol csa14; levels 0-1; fixed
- KSR1/MEK/IMP_complex: symbol csa10; levels 0-1; fixed
- RTK/Grb2/Sos/Ras_complex: symbol csa3; levels 0-1
- ARRB1/MEK/ERKmon_complex: symbol csa66; levels 0-1
- RTK/SRC/PLCG1_complex: symbol csa32; levels 0-1
- Ca2+/DAG/RASGRP1_complex: symbol csa35; levels 0-1
- Ca2+/DAG/RASGRP1/RAS_complex: symbol csa37; levels 0-1
- Ca2+/DAG/RASGRP1/RAS/C-RAF_complex: symbol csa38; levels 0-1
- SEF/MEK/ERK_complex: symbol csa41; levels 0-1
- ERK/GSK3B/RSK_complex: symbol csa71; levels 0-1
- KSR1/MEK/ERKmon_complex: symbol csa61; levels 0-1
- KSR1/MEK/ERKdim_complex: symbol csa62; levels 0-1
- DUSP5/ERK_complex: symbol csa48; levels 0-1
- SEF/MEK/ERKdim_complex: symbol csa63; levels 0-1
- SEF/MEK_complex: symbol csa58; levels 0-1
- Grb2/Sos_complex: symbol csa21; levels 0-1
- ARRB1/MEK_complex: symbol csa60; levels 0-1
- DUSP6/ERK_complex: symbol csa49; levels 0-1
- RTK/Grb2/Sos_complex: symbol csa6; levels 0-1
- GPCR/GRK_complex: symbol csa65; levels 0-1
- ARRB1/MEK/ERKdim_complex: symbol csa67; levels 0-1
- CTNNB1/TCF/LEF_complex: symbol csa70; levels 0-1
- SEF/MEK/ERKmon_complex: symbol csa43; levels 0-1
- TNFRSF1A/TRADD/TRAF2_complex: symbol csa72; levels 0-1
- TNFRSF1A/TRADD_complex: symbol csa73; levels 0-1
- TNFRSF1A/TRADD/TRAF2/RIP1K_complex: symbol csa74; levels 0-1
- TNFRSF1B/TRAF2_complex: symbol csa75; levels 0-1
- TGFBR1/TGFBR2_complex: symbol csa80; levels 0-1; fixed
- IL1R1/IRAK1/MYD88/TRAF6_complex: symbol csa78; levels 0-1
- TGFBR1/TGFBR2/TAB_complex: symbol csa76; levels 0-1
- TNFRSF1A/TRADD/TRAF2/RIP1K/MAP3K5_complex: symbol csa91; levels 0-1
- IL1R1/IRAK1/MYD88/TRAF6/MAP3K7_complex: symbol csa83; levels 0-1
- TGFBR1/TGFBR2/TAB/MAP3K7_complex: symbol csa82; levels 0-1
- RTK/GRB2/SOS/RAS/MAP3K2_3_complex: symbol csa100; levels 0-1
- TNFRSF1A/TRADD/TRAF2/RIP1K/MAP3K2_3_complex: symbol csa92; levels 0-1
- TNFRSF1A/TRADD/TRAF2/RIP1K/MAP3K7_complex: symbol csa93; levels 0-1
- RTK/GRB2/SOS/RAS/MAP3K1_complex: symbol csa89; levels 0-1
- TNFRSF1B/TRAF2/MAP3K1_complex: symbol csa97; levels 0-1
- TNFRSF1B/TRAF2/MAP3K7_complex: symbol csa85; levels 0-1
- GADD45/MAP3K4_complex: symbol csa95; levels 0-1
- TXN/MAP3K5_complex: symbol csa96; levels 0-1; fixed
- TNFRSF1A/TRADD/TRAF2/RIP1K/MAP3K1_complex: symbol csa90; levels 0-1
- TNFRSF1B/TRAF2/MAP3K5_complex: symbol csa98; levels 0-1
- GPCR/GRK/ARRB1_complex: symbol csa46; levels 0-1
- TNFRSF1B/TRAF2/MAP3K2_3_complex: symbol csa94; levels 0-1
- DUSP1/JNK_complex: symbol csa106; levels 0-1
- Jun-Jun AP-1_complex: symbol csa103; levels 0-1
- Jun-Fos AP-1_complex: symbol csa104; levels 0-1
- Jun-ATF AP-1_complex: symbol csa105; levels 0-1
- DUSP1/p38_complex: symbol csa107; levels 0-1
- Smad2/Smad4_complex: symbol csa108; levels 0-1
- Smad3/Smad4_complex: symbol csa109; levels 0-1
- Ca2+/DAG/PKC_complex: symbol csa110; levels 0-1
- GRB2/GAB1_complex_Cytoplasm: symbol csa111; levels 0-1
- BAD/BCL2_complex: symbol csa112; levels 0-1; fixed
- GRB2/GAB1_complex_Cytoplasm: symbol csa113; levels 0-1
- RTK: symbol sa22; levels 0-1; fixed
- RAS: symbol sa28; levels 0-1; fixed
- BRAF: symbol sa48; levels 0-1; fixed
- ERK: symbol sa64; levels 0-1
- CASP9: symbol sa136; levels 0-1; fixed
- CASP9_phosphorylated: symbol sa137; levels 0-1
- IMP: symbol sa147; levels 0-1
- RASGRP1: symbol sa158; levels 0-1; fixed
- PIP2_simple_molecule: symbol sa167; levels 0-1; fixed
- IP3_simple_molecule: symbol sa170; levels 0-1
- SRC: symbol sa171; levels 0-1; fixed
- DAG_simple_molecule: symbol sa169; levels 0-1
- RAF1: symbol sa240; levels 0-1; fixed
- DUSP6: symbol sa245; levels 0-1; fixed
- DUSP5: symbol sa248; levels 0-1; fixed
- ELK1_phosphorylated: symbol sa251; levels 0-1
- FOS: symbol sa254; levels 0-1
- ERK_phosphorylated_phosphorylated_Cytoplasm: symbol sa259; levels 0-1
- ERK_phosphorylated_phosphorylated_Nucleus: symbol sa260; levels 0-1
- CASP3: symbol sa278; levels 0-1
- proCASP3: symbol sa279; levels 0-1; fixed
- PLA2G4A_phosphorylated: symbol sa302; levels 0-1
- GRK: symbol sa311; levels 0-1; fixed
- RSK_phosphorylated: symbol sa325; levels 0-1
- MSK_phosphorylated: symbol sa328; levels 0-1
- CREB1_phosphorylated: symbol sa330; levels 0-1
- MEK: symbol sa264; levels 0-1
- RAF1_phosphorylated_Mitochondria: symbol sa338; levels 0-1
- BCL2: symbol sa339; levels 0-1
- BAD: symbol sa340; levels 0-1
- BAD_phosphorylated: symbol sa341; levels 0-1
- GSK3B_Cytoplasm: symbol sa343; levels 0-1; fixed
- CTNNB1: symbol sa344; levels 0-1; fixed
- ERK_phosphorylated_phosphorylated_Mitochondria: symbol sa356; levels 0-1
- GSK3B_Mitochondria: symbol sa357; levels 0-1
- PPID_phosphorylated: symbol sa358; levels 0-1
- GSK3B_phosphorylated_Mitochondria: symbol sa361; levels 0-1
- CTNNB1_phosphorylated: symbol sa363; levels 0-1
- TRAF2: symbol sa368; levels 0-1; fixed
- TRADD: symbol sa370; levels 0-1; fixed
- RIPK1: symbol sa372; levels 0-1; fixed
- MYD88: symbol sa376; levels 0-1; fixed
- MAP3K7: symbol sa378; levels 0-1; fixed
- TAB: symbol sa379; levels 0-1; fixed
- MAP3K1: symbol sa380; levels 0-1; fixed
- MAP3K2_3: symbol sa383; levels 0-1; fixed
- MAP3K5: symbol sa386; levels 0-1
- TXN: symbol sa387; levels 0-1
- ROS_simple_molecule: symbol sa388; levels 0-1
- MAP2K4_phosphorylated_phosphorylated: symbol sa394; levels 0-1
- MAP2K3_phosphorylated_phosphorylated: symbol sa395; levels 0-1
- p38_phosphorylated_phosphorylated_Cytoplasm: symbol sa397; levels 0-1
- JNK: symbol sa398; levels 0-1
- JNK_phosphorylated_phosphorylated_Cytoplasm: symbol sa399; levels 0-1
- MAP2K7_phosphorylated_phosphorylated: symbol sa401; levels 0-1
- MAP2K6_phosphorylated_phosphorylated: symbol sa403; levels 0-1
- MAPKAPK_phosphorylated: symbol sa413; levels 0-1
- MNK_phosphorylated: symbol sa417; levels 0-1
- MAX_phosphorylated: symbol sa419; levels 0-1
- MYC: symbol sa420; levels 0-1
- NFAT_Cytoplasm: symbol sa423; levels 0-1; fixed
- NFAT_phosphorylated: symbol sa424; levels 0-1
- NFAT_Nucleus: symbol sa425; levels 0-1
- TAOK_phosphorylated: symbol sa530; levels 0-1
- FOS_phosphorylated: symbol sa536; levels 0-1
- JUN_phosphorylated: symbol sa537; levels 0-1
- ATF2_phosphorylated: symbol sa538; levels 0-1
- TP53: symbol sa543; levels 0-1
- TP53_phosphorylated: symbol sa544; levels 0-1
- DUSP1_don't care: symbol sa545; levels 0-1
- p38_phosphorylated_phosphorylated_Nucleus: symbol sa550; levels 0-1
- JNK_phosphorylated_phosphorylated_Nucleus: symbol sa551; levels 0-1
- DUSP1: symbol sa552; levels 0-1
- DUSP5_don't care: symbol sa553; levels 0-1
- MEK_phosphorylated_phosphorylated: symbol sa554; levels 0-1
- PPP2CA_unknown: symbol sa555; levels 0-1
- BCL2_gene: symbol sa652; levels 0-1
- FOS_gene: symbol sa653; levels 0-1
- EGR1_gene: symbol sa654; levels 0-1
- DUSP1_gene: symbol sa655; levels 0-1
- MMP13_gene: symbol sa656; levels 0-1
- GADD45_gene: symbol sa657; levels 0-1
- CDKN1A_gene: symbol sa658; levels 0-1
- MDM2_gene: symbol sa659; levels 0-1
- PERP_gene: symbol sa660; levels 0-1
- PMAIP1_gene: symbol sa661; levels 0-1
- DDB2_gene: symbol sa662; levels 0-1
- growth arrest_unknown: symbol sa667; levels 0-1
- apoptosis_unknown: symbol sa668; levels 0-1
- proliferation_unknown: symbol sa670; levels 0-1
- Smad2: symbol sa671; levels 0-1; fixed
- Smad3: symbol sa672; levels 0-1; fixed
- Smad4: symbol sa677; levels 0-1; fixed
- ATM: symbol sa678; levels 0-1; fixed
- MDM2: symbol sa679; levels 0-1
- CDKN2A_gene: symbol sa680; levels 0-1
- p14: symbol sa681; levels 0-1
- MYC_gene: symbol sa682; levels 0-1
- MST1_phosphorylated: symbol sa684; levels 0-1
- FOXO3_phosphorylated: symbol sa686; levels 0-1
- PKC: symbol sa687; levels 0-1; fixed
- p70_phosphorylated: symbol sa692; levels 0-1
- PI3K_phosphorylated: symbol sa696; levels 0-1
- PDK1_unknown: symbol sa698; levels 0-1
- AKT_phosphorylated: symbol sa700; levels 0-1
- p21_phosphorylated: symbol sa701; levels 0-1
- p21: symbol sa702; levels 0-1
- GSK3B_phosphorylated_Cytoplasm: symbol sa705; levels 0-1
- STAT1_unknown: symbol sa707; levels 0-1; fixed
- FRS2_phosphorylated: symbol sa709; levels 0-1
- SPRY_phosphorylated: symbol sa711; levels 0-1
- RAF1_phosphorylated_Cytoplasm: symbol sa712; levels 0-1
- GRB2: symbol sa716; levels 0-1; fixed
- SOS: symbol sa717; levels 0-1; fixed
- GAB1: symbol sa718; levels 0-1; fixed
- PTEN_gene: symbol sa719; levels 0-1
- PTEN: symbol sa720; levels 0-1

Logical rules
- RTK/Grb2/Sos/Ras/B-Raf/KSR1/MEK_complex: level 1 if csa3 = 1 and sa48 = 1 and sa700 = 0 or csa12 = 1 or csa12 = 1 or csa12 = 1 or csa10 = 1 and csa3 = 1 or (sa555 = 1 or sa397 = 1 or csa104 = 1 or csa103 = 1 or csa105 = 1) and csa61 = 1; otherwise 0
   inputs: RTK/Grb2/Sos/Ras_complex (activates), BRAF (activates), AKT_phosphorylated (inhibits), RTK/Grb2/Sos/Ras/B-Raf/KSR1/MEK/ERK_complex (activates), KSR1/MEK/IMP_complex (activates), KSR1/MEK/ERKmon_complex (activates), PPP2CA_unknown (activates), p38_phosphorylated_phosphorylated_Cytoplasm (activates), Jun-Fos AP-1_complex (activates), Jun-Jun AP-1_complex (activates), Jun-ATF AP-1_complex (activates)
   References_begin: After having translocated to the plasma membrane, KSR1 is able to interact with activated B-Raf and ERK. PMID:17496910 References_end References_begin: B-Raf is recruited on the plasma membrane by activated Ras. Activated Ras functions as an adapter that binds to Raf kinases with high aﬃnity and causes their translocation to the cell membrane, where Raf activation takes place. RasGTP and Sur-8 allow dephosphorylation of N-ter 14-3-3 binding site of Raf (not modelled) and, thus, its recruitment. Phosphorylation by Akt inhibits EGF-dependent activity of B-Raf and C-Raf. PMID:19
- RTK/Grb2/Sos/Ras/B-Raf/KSR1/MEK/ERK_complex: level 1 if csa11 = 1 and sa64 = 1; otherwise 0
   inputs: RTK/Grb2/Sos/Ras/B-Raf/KSR1/MEK_complex (activates), ERK (activates)
   References_begin: ERK recruitment is enhanced by KSR1. ERK is then phosphorylated by MEK. PMID:19541618 References_end
- GPCR/GRK/ARRB1/C-RAF/MEK/ERK_complex: level 1 if csa46 = 1 and sa240 = 1; otherwise 0
   inputs: GPCR/GRK/ARRB1_complex (activates), RAF1 (activates)
   References_begin: The component kinases of the ERK cascade, Raf-1, MEK and ERK, assemble using beta-arrestin as a scaffold and leading to activation of ERK. Endocytosis of these receptor/beta-arrestin complexes by clathrin-coated pits results in the targeting of activated ERK to endosomal vesicles. The beta-arrestin occupied receptor undergoes internalisation into early endosomes. At the early endosome stage, beta-arrestin recruits both MEK1/2 and ERK1/2 and is likely to facilitate their activation upon GPCR stimulation. PMID:11226259, PMID:19565474 Modelling choices: - usual mechanism of C-RA
- RTK/Grb2/SOS/RAS/C-RAF_complex: level 1 if sa240 = 1 and csa3 = 1; otherwise 0
   inputs: RAF1 (activates), RTK/Grb2/Sos/Ras_complex (activates)
   References_begin: When Ras assumes an active conformation through binding of GTP, a subpopulation of the Raf-1 (C-Raf) protein molecules in cells translocates from the cytosol to the plasma membrane, via interaction with p21ras (not modelled). PMID:8929532 References_end
- RTK/Grb2/Sos/Ras/p14/MP1/MEK_complex: level 1 if csa3 = 1 and csa15 = 1 or (sa555 = 1 or sa397 = 1 or csa104 = 1 or csa103 = 1 or csa105 = 1) and csa19 = 1; otherwise 0
   inputs: RTK/Grb2/Sos/Ras_complex (activates), p14/MP1/MEK_complex (activates), RTK/Grb2/Sos/Ras/p14/MP1/C-Raf/MEK/ERK_complex (activates), PPP2CA_unknown (activates), p38_phosphorylated_phosphorylated_Cytoplasm (activates), Jun-Fos AP-1_complex (activates), Jun-Jun AP-1_complex (activates), Jun-ATF AP-1_complex (activates)
   References_begin: Transfer of activated RTK/Grb2/Sos/RasGTP complex to late endosomes, where it binds p14/MP1/MEK1 complex, allowing the ERK cascade. Upon EGF stimulation, EGFR in complex with Grb2 is endocytosed and transported to late endosomes with Grb2-binding proteins such as Sos, resulting in the activation of KRas on late endosomes. PMID:17496910, PMID:19289794 References_end References_begin: MEK is continuously dephosphorylated by PP2A (PPP2CA), whose activity is stimulated by p38: p38 activity increases the physical association between PP2A and MEK/ERK complex. A direct interaction b
- RTK/Grb2/Sos/Ras/p14/MP1/C-Raf/MEK_complex: level 1 if sa240 = 1 and csa16 = 1 or csa19 = 1; otherwise 0
   inputs: RAF1 (activates), RTK/Grb2/Sos/Ras/p14/MP1/MEK_complex (activates), RTK/Grb2/Sos/Ras/p14/MP1/C-Raf/MEK/ERK_complex (activates)
   References_begin: Active KRas (on late endosomes) recruits Raf1 (C-Raf) to elicit a MAPK signalling pathway. RasGTP and Sur-8 allow dephosphorylation of N-ter 14-3-3 binding site of Raf (not modelled) and, thus, its recruitment. PMID:19289794, PMID:17496910 References_end References_begin: Activation of ERK pathway caused the dissociation of the MP1/ERK1 complex. MP1 constitutively binds MEK1, but releases ERK/MAPK after activation. This turnover could provide an amplification mechanism that translates low MEK activity into sustained ERK/MAPK activation, in which MP1 continues to supply MEK1 w
- p14/MP1/MEK_complex: level 1 if sa264 = 1 and csa14 = 1; otherwise 0
   inputs: MEK (activates), p14/MP1_complex (activates)
   References_begin: Formation of p14/MP1/MEK1 complex is required to activate the ERK cascade (and other processes) on late endosomes. PMID:17178906 References_end
- RTK/Grb2/Sos/Ras/p14/MP1/C-Raf/MEK/ERK_complex: level 1 if sa64 = 1 and csa18 = 1; otherwise 0
   inputs: ERK (activates), RTK/Grb2/Sos/Ras/p14/MP1/C-Raf/MEK_complex (activates)
   References_begin: Recruitment and phosphorylation of ERK1 on late endosomes. PMID:17496910 References_end
- RTK/Grb2/Sos/Ras_complex: level 1 if sa28 = 1 and csa6 = 1; otherwise 0
   inputs: RAS (activates), RTK/Grb2/Sos_complex (activates)
   References_begin: Sos mediates Ras activation. Interaction of Sos with Ras induces the formation of RasGTP from RasGDP. PMID:17496910 References_end
- ARRB1/MEK/ERKmon_complex: level 1 if csa44 = 1; otherwise 0
   inputs: GPCR/GRK/ARRB1/C-RAF/MEK/ERK_complex (activates)
   References_begin: The internalised GPCR receptor will finally be recycled into the cell membrane or be sent to lysosome for degradation (not modelled). PMID:19565474 References_end
- RTK/SRC/PLCG1_complex: level 1 if sa22 = 1 and sa171 = 1 and csa110 = 0; otherwise 0
   inputs: RTK (activates), SRC (activates), Ca2+/DAG/PKC_complex (inhibits)
   References_begin: Among the signalling molecules recruited to phosphorylated LAT is PLCG. Shp-2 (not modelled) contributes to Ras signalling from the Golgi by stimulating the activation of Src family of kinases, and in turn, their substrate PLCG. PMID:16488589, PMID:17496910 References_end References_begin: In addition to Grb2/SOS, PLCG and SRC are also recruited to activated PTKRs at the PM. Activation of the TCR results in tyrosine phosphorylation of the ζ chain of the receptor by Src family kinases and the resulting phosphotyrosines serve to recruit ZAP-70 (not modelled) that in turn phosph
- Ca2+/DAG/RASGRP1_complex: level 1 if sa169 = 1 and sa158 = 1 or sa170 = 1; otherwise 0
   inputs: DAG_simple_molecule (activates), RASGRP1 (activates), IP3_simple_molecule (activates)
   References_begin: Calcium liberated from internal stores by IP3 acts on the calcium- and DAG-sensitive RasGRP1 and causes it to translocate to the Golgi. PMID:16488589 References_end References_begin: RasGRP1 is a C1-domain containing protein that is activated by DAG and Ca2+, in a manner analogous to members of the PKC family. PMID:17496910 DAG remains in the inner layer of the plasma membrane. It recruits Protein Kinase C (PKC) — a calcium-dependent kinase that phosphorylates many other proteins that bring about the changes in the cell. http://users.rcn.com/jkimball.ma.ultranet/BiologyPages/
- Ca2+/DAG/RASGRP1/RAS_complex: level 1 if sa28 = 1 and csa35 = 1; otherwise 0
   inputs: RAS (activates), Ca2+/DAG/RASGRP1_complex (activates)
   References_begin: RasGRP1 activates Golgi-associated Ras on this compartment. PMID:16488589 References_end
- Ca2+/DAG/RASGRP1/RAS/C-RAF_complex: level 1 if sa240 = 1 and csa37 = 1; otherwise 0
   inputs: RAF1 (activates), Ca2+/DAG/RASGRP1/RAS_complex (activates)
   References_begin: RasGTP and Sur-8 allow dephosphorylation of N-ter 14-3-3 binding site of Raf and, thus, its recruitment. PMID:17496910 Modelling choices: - usual mechanism of C-RAF recruitment. See recruitment of B-RAF by RAS on PM or recruitment of C-RAF by RAS on late endosomes. References_end
- SEF/MEK/ERK_complex: level 1 if sa264 = 1 and sa64 = 1; otherwise 0
   inputs: MEK (activates), ERK (activates)
   References_begin: Sef1, which is a putative transmembrane protein of the Golgi apparatus, seems to be a scaffold protein that recruits ERK1/2 and MEK1/2 to its vicinity and probably allows their activation by Golgi-localised Ras proteins. PMID:19565474 References_end
- ERK/GSK3B/RSK_complex: level 1 if sa259 = 1 and sa343 = 1; otherwise 0
   inputs: ERK_phosphorylated_phosphorylated_Cytoplasm (activates), GSK3B_Cytoplasm (activates)
   References_begin: ERK phosphorylates GSK3B to facilitate phosphorylation of GSK3B by p90RSK (RSK), which leads to the inactivation of GSK3B. GSK3B docking to ERK and phosphorylation by ERK are required for inhibition of beta-catenin (CTNNB1) ubiquitination and therefore for its stabilisation. ERK, GSK3B and p90RSK (RSK) are in the same complex. PMID:16039586 References_end
- KSR1/MEK/ERKmon_complex: level 1 if csa12 = 1; otherwise 0
   inputs: RTK/Grb2/Sos/Ras/B-Raf/KSR1/MEK/ERK_complex (activates)
   References_begin: Docking of activated ERK to the KSR1 scaffold negatively regulates the interaction between KSR1 and B-Raf. PMID:19541618 References_end
- KSR1/MEK/ERKdim_complex: level 1 if csa61 = 1 and sa259 = 1; otherwise 0
   inputs: KSR1/MEK/ERKmon_complex (activates), ERK_phosphorylated_phosphorylated_Cytoplasm (activates)
   References_begin: Upon activation, scaffold proteins serve as platforms in which ERK dimers are assembled, forming complexes capable of interacting with and activating cognate cytoplasmic substrates. PMID:18775330 References_end
- DUSP5/ERK_complex: level 1 if sa260 = 1 and sa248 = 1; otherwise 0
   inputs: ERK_phosphorylated_phosphorylated_Nucleus (activates), DUSP5 (activates)
   References_begin: DUSP5 represents an inducible ERK-specific MKP and it functions as both a nuclear anchor and inactivator of ERK MAPK in mammalian cells. PMID:17052211 References_end
- SEF/MEK/ERKdim_complex: level 1 if csa43 = 1 and sa259 = 1; otherwise 0
   inputs: SEF/MEK/ERKmon_complex (activates), ERK_phosphorylated_phosphorylated_Cytoplasm (activates)
   References_begin: Upon activation, scaffold proteins serve as platforms in which ERK dimers are assembled, forming complexes capable of interacting with and activating cognate cytoplasmic substrates. Unlike many other scaffolds, ERK1/2 do not dissociate from Sef1 upon stimulation, and therefore, nuclear translocation of the Sef1 anchored fraction of ERK1/2 molecules is blocked. PMID:18775330, PMID:19565474 References_end
- SEF/MEK_complex: level 1 if (sa555 = 1 or sa397 = 1 or csa104 = 1 or csa103 = 1 or csa105 = 1) and csa43 = 1; otherwise 0
   inputs: SEF/MEK/ERKmon_complex (activates), PPP2CA_unknown (activates), p38_phosphorylated_phosphorylated_Cytoplasm (activates), Jun-Fos AP-1_complex (activates), Jun-Jun AP-1_complex (activates), Jun-ATF AP-1_complex (activates)
   References_begin: MEK is continuously dephosphorylated by PP2A (PPP2CA), whose activity is stimulated by p38: p38 activity increases the physical association between PP2A and MEK/ERK complex. A direct interaction between p38 and ERK has been proposed as a mechanism to inhibit ERK phosphorylation. AP-1 mediated gene expression inhibits ERK phosphorylation. PMID:18039929 Modelling choices: - here, the physical association between PP2A and ERK/MEK complex is not represented explicitly References_end
- Grb2/Sos_complex: level 1 if sa716 = 1 and sa717 = 1 and csa80 = 1; otherwise 0
   inputs: GRB2 (activates), SOS (activates), TGFBR1/TGFBR2_complex (activates)
   References_begin: Sos is recruited from the cytosol to the plasma membrane as a result of its constitutive interaction with Grb2. It is in an autoinhibited state. PMID:17496910 References_end
- ARRB1/MEK_complex: level 1 if (sa555 = 1 or sa397 = 1 or csa104 = 1 or csa103 = 1 or csa105 = 1) and csa66 = 1; otherwise 0
   inputs: ARRB1/MEK/ERKmon_complex (activates), PPP2CA_unknown (activates), p38_phosphorylated_phosphorylated_Cytoplasm (activates), Jun-Fos AP-1_complex (activates), Jun-Jun AP-1_complex (activates), Jun-ATF AP-1_complex (activates)
   References_begin: MEK is continuously dephosphorylated by PP2A (PPP2CA), whose activity is stimulated by p38: p38 activity increases the physical association between PP2A and MEK/ERK complex. A direct interaction between p38 and ERK has been proposed as a mechanism to inhibit ERK phosphorylation. AP-1 mediated gene expression inhibits ERK phosphorylation. PMID:18039929 Modelling choices: - here, the physical association between PP2A and ERK/MEK complex is not represented explicitly References_end
- DUSP6/ERK_complex: level 1 if sa259 = 1 and sa245 = 1; otherwise 0
   inputs: ERK_phosphorylated_phosphorylated_Cytoplasm (activates), DUSP6 (activates)
   References_begin: DUSP6 may capture activated ERK2, dephosphorylate it and anchor the inactive kinase in the cytoplasm. PMID:17052211 References_end
- RTK/Grb2/Sos_complex: level 1 if (sa709 = 1 or sa711 = 1) and csa21 = 1 and sa22 = 1 and csa110 = 0 and csa6 = 0; otherwise 0
   inputs: Grb2/Sos_complex (activates), RTK (activates), Ca2+/DAG/PKC_complex (inhibits), FRS2_phosphorylated (activates), SPRY_phosphorylated (activates), RTK/Grb2/Sos_complex (inhibits)
   References_begin: Grb2 is recruited to the plasma membrane by activated RTKs. Recruitment to the membrane and tyrosine phosphorylation enhance the enzymatic activity of PLC-g, leading to the formation of two second messengers, diacylglycerol (DAG) and inositol 1,4,5-trisphosphate (IP3). IP3 releases Ca2+ from internal stores, which in turn acts in concert with DAG to translocate protein kinase C (PKC) to the cell membrane and stimulate its enzymatic activity. FGF stimulation leads to phosphorylation of Shp2 on a tyrosine residue that forms a complex with an additional molecule of Grb2. Grb2/So
- GPCR/GRK_complex: level 1 if csa44 = 1; otherwise 0
   inputs: GPCR/GRK/ARRB1/C-RAF/MEK/ERK_complex (activates)
   References_begin: The internalised GPCR receptor will finally be recycled into the cell membrane or be sent to lysosome for degradation (not modelled). PMID:19565474 References_end
- ARRB1/MEK/ERKdim_complex: level 1 if csa66 = 1 and sa259 = 1; otherwise 0
   inputs: ARRB1/MEK/ERKmon_complex (activates), ERK_phosphorylated_phosphorylated_Cytoplasm (activates)
   References_begin: Upon activation, scaffold proteins serve as platforms in which ERK dimers are assembled, forming complexes capable of interacting with and activating cognate cytoplasmic substrates. Beta-arrestin prevents the translocation of ERK into the nucleus, thereby reducing phosphorylation of nuclear substrates and consequently MAPK-dependent gene expression. PMID:18775330, PMID:19091303 References_end
- CTNNB1/TCF/LEF_complex: level 1 if sa344 = 1; otherwise 0
   inputs: CTNNB1 (activates)
   References_begin: In the presence of wnt signals (+wnt) the cytosolic amount of b-catenin increases and thus translocates to the nucleus where it associates with transcription factors of the TCF/ LEF family. Due to its transactivating ability the b-catenin-transcription-factor-co mplex binds to DNA and activates wnt target genes. http://www.gene-regulation.com/info/b-catenin.html References_end References_begin: Once GSK3B is inactivated, beta-catenin (CTNNB1) is stabilised in the cytoplasm and translocate to the nucleus, and then interacts with TCF/LEF and upregulates its downstream targets s

This is Executable_file_for_CaSQ_derived_MAPK_model_BCC (SBML model, repository soli/trap-spaces-as-siphons). (part 1 of 3)